# Arachidonate 15-lipoxygenase B (ALOX15B, UniProt O15296)

Organism: Homo sapiens
Cofactors: Fe3+
EC: 1.13.11.33; 1.13.11.-

## Reactions catalysed
Arachidonic acid + Oxygen => 8(S)-HPETE

## Function
Converts arachidonic acid exclusively to 15S-hydroperoxyeicosatetraenoic acid, while linoleic acid is less well metabolized.